FUT3: pathway-derived functional interactions
Reactome functional interaction network. Organism: Homo sapiens.

FUT3 is acted on by [expression control] STAT3.